Target: PRR13
Organism: Homo sapiens
Identifier: Q9NZ81
Protein name: Proline-rich protein 13

Regulation collected from pathway and interaction resources:
1. Binding partners, no direction known: GPAA1 [HPRD, SPIKE; PMID 16169070]; KLHL12 [HPRD, HuRI, IntAct, SPIKE; PMID 16189514, 25416956, 32296183]; KRTAP10-8 [HuRI, IntAct; PMID 25416956, 32296183]; KRTAP4-12 [HPRD, SPIKE; PMID 16189514, 17145710]; PPIA [HPRD, SPIKE; PMID 16189514, 17145710]; PSME3 [HuRI, IntAct; PMID 25416956, 32296183]; RTN4 [HPRD, SPIKE; PMID 16169070]; SDCBP2 [HPRD, HuRI, IntAct, SPIKE; PMID 16189514, 25416956, 32296183, 17145710]; TNFAIP8 [HuRI, IntAct; PMID 25416956, 32296183]; VAC14 [HuRI, IntAct; PMID 25416956, 32296183]

Intercellular roles and location: intracellular